Pathway figure: Comparative Analysis of the Oviducts in Wanyue Black Pigs with Different Parities Based on RNA-Seq
Paper: Comparative Analysis of the Oviducts in Wanyue Black Pigs with Different Parities Based on RNA-Seq. Hanyu Zhou, et al. Vet Sci. 2026 Jan;13(1). PMC12846499, F4
Candidate Homo sapiens genes, from OCR of the figure and alias matching: SHC4, CREB3L1, GNG2, ACTA2, COL4A2, PIK3CB, RLN2, MMP9, NFKB1, RXFP1, COL4A1, COL3A1, MMP1, JUN, RLN3, GNA15, MMP2, COL4A5, COL4A4, MMP13, FOS, GNG3, COL1A1, PLCB2, INSR, ADCY2, ALOX5, INSL3, PLCB4, COL4A6, ADCY1, IGF1, NFKBIA, MSMO1, LHB, PLA2G4F, STAR, CREB3L4, COL1A2, TGFBR1, ADCY8, EBP, CYP24A1, SCARB1, ID3, NODAL, DHCR24, ACVR1C, BMP7, HSD17B2, TFRC, FBN1, TM7SF2, AKR1D1, CYP17A1, PTGS2, FST, BMP5, TFR2, HSD3B1, BMPR1B, DHCR7, LSS, IGSF1, LDLR, ID4, CHRD, SQLE, LTBP1, BMP2, AKR1C1, BMP8A, ACVR2B, SMAD6, MYC, SULT1E1, CYP7A1, ID1, GDF5, HFE, CYP2E1, HSD11B1

Caption: Pathways related to estrogen synthesis, including steroid hormone biosynthesis pathway, ovarian steroid generation pathway, steroid biosynthesis pathway, relaxin signaling pathway, and TGF-β signaling pathway
